Organism: Chlorobium chlorochromatii (strain CaD3)

Sub-pathway: L-glutamate 5-semialdehyde from L-glutamate
Step 2 of 2: Gamma-glutamyl phosphate reductase, gene proA (Cag_1102), UniProt Q3ARL1, EC 1.2.1.41
  L-glutamate 5-semialdehyde + phosphate + NADP(+) = L-glutamyl 5-phosphate + NADPH + H(+) [RHEA:19541]
  Location: Cytoplasm
  Function: Catalyzes the NADPH-dependent reduction of L-glutamate 5-phosphate into L-glutamate 5-semialdehyde and phosphate. The product spontaneously undergoes cyclization to form 1-pyrroline-5-carboxylate.
  Evidence for the pathway: by sequence model

Pathway: L-proline biosynthesis (amino-acid biosynthesis) in Chlorobium chlorochromatii (strain CaD3).
